Type: complex
Organism: Homo sapiens

Targets:
[this complex] increases the expression of CCNB1 by transcriptional regulation (indirect). PMID 10362252
[this complex] increases the expression of CCNB2 by transcriptional regulation (indirect). PMID 10086339
[this complex] increases the expression of ID1 by transcriptional regulation (indirect). PMID 18025157
[this complex] increases the expression of TOP2A by transcriptional regulation. PMID 25328138
[this complex] increases the expression of ZDHHC5 by transcriptional regulation. PMID 28775165

Regulator: NFY
Identifier: SIGNOR-C1
Members: NFYA, NFYB, NFYC